Pathway figure: Metabolic pathway of crude agarose in Flammeovirga pacifica WPAGA1
Paper: A Novel Strategy for Efficient Agaro-Oligosaccharide Production Based on the Enzymatic Degradation of Crude Agarose in Flammeovirga pacifica WPAGA1. Boliang Gao, et al. Front Microbiol. 2019;10:1231. PMC6581685, F4

Caption: Metabolic pathway of crude agarose in Flammeovirga pacifica WPAGA1. Sulfatases and β-agarases (main GH86 and GH16 family) were transported into the bacterial surface; sulfated agarose was desulfurized by sulfatase to produce agarose and hydrolyzed to generate NA4 and NA6; then NA4 and NA6 entered into the bacterial cell and were hydrolyzed by GH50 family β-agarase Aga2660 to produce NA2, and D-galactose and AHG were produced by hydrolysis of NA2 using GH117 family glycoside hydrolase. Finally, D-galactose entered into the galactose metabolic pathway, and AHG was catalyzed by AHG dehydrogenase and AHGA cycloisomerase to form KDGal, which was finally utilized by the TCA cycle.
